Alanine, aspartate and glutamate metabolism in Lacticaseibacillus casei
Subsystem of Koduru2022 - Lactobacillus casei LC5 (BioModels MODEL2210190003), a genome-scale metabolic model of Lacticaseibacillus casei. It holds 16 reactions and 19 genes.

reaction | equation | compartment | EC | gene rule | PMID
ASPR: aspartase racemase | D-Aspartate <=> L-Aspartate | cytosol | 5.1.1.13 | COBRAProtein107 | -
ARGSS: argininosuccinate synthase | L-Aspartate + ATP + L-Citrulline => AMP + N(omega)-(L-Arginino)succinate + H+ + Diphosphate | cytosol | 6.3.4.5 | COBRAProtein97 | -
ASNS1: asparagine synthase (glutamine-hydrolysing) | L-Aspartate + ATP + L-Glutamine + H2O => AMP + L-Asparagine + L-Glutamate + H+ + Diphosphate | cytosol | 6.3.5.4 | COBRAProtein101 | -
ASNN: L-asparaginase | L-Asparagine + H2O => L-Aspartate + Ammonium | cytosol | 3.5.1.1 | COBRAProtein100 | -
ASPCT: aspartate carbamoyltransferase | L-Aspartate + Carbamoyl phosphate => N-Carbamoyl-L-aspartate + H+ + Phosphate | cytosol | 2.1.3.2 | COBRAProtein104 | -
ASPT: L-aspartase | L-Aspartate => Fumarate + Ammonium | cytosol | 4.3.1.1 | COBRAProtein108 | -
ASPTA: aspartate transaminase | 2-Oxoglutarate + L-Aspartate <=> L-Glutamate + Oxaloacetate | cytosol | 2.6.1.1 | COBRAProtein109 | -
TRPTA: aromatic-amino-acid transaminase (Trp: aKG) | 2-Oxoglutarate + L-Tryptophan <=> L-Glutamate + Indolepyruvate | cytosol | 2.6.1.27 | COBRAProtein73 | -
GLNS: glutamine synthetase | ATP + L-Glutamate + Ammonium => ADP + L-Glutamine + H+ + Phosphate | cytosol | 6.3.1.2 | COBRAProtein271 or COBRAProtein270 | -
GLUN: glutaminase | L-Glutamine + H2O => L-Glutamate + Ammonium | cytosol | 3.5.1.2 | (COBRAProtein125 and COBRAProtein124) or COBRAProtein533 or COBRAProtein572 or COBRAProtein148 | -
GLUDy: glutamate dehydrogenase (NADP) | L-Glutamate + H2O + NADP+ <=> 2-Oxoglutarate + H+ + NADPH + Ammonium | cytosol | 1.4.1.4 | COBRAProtein280 | -
ASPO1: L-aspartate oxidase | L-Aspartate + H2O + O2 => Hydrogen peroxide + Ammonium + Oxaloacetate | cytosol | 1.4.3.16, 1.4.3.2 | COBRAProtein635 | -
ASPO6: L-aspartate oxidase | L-Aspartate + O2 => Hydrogen peroxide + H+ + Iminoaspartate | cytosol | 1.4.3.16 | COBRAProtein635 | -
SSALx: succinate-semialdehyde dehydrogenase (NAD) | H2O + NAD+ + Succinic semialdehyde => 2 H+ + NADH + Succinate | cytosol | 1.2.1.24 | COBRAProtein491 | -
SSALy: succinate-semialdehyde dehydrogenase (NADP) | H2O + NADP+ + Succinic semialdehyde => 2 H+ + NADPH + Succinate | cytosol | 1.2.1.16 | COBRAProtein491 | -
ALAD_L: L alanine dehydrogenase | L-Alanine + H2O + NAD+ => H+ + NADH + Ammonium + Pyruvate | cytosol | 1.4.1.1 | COBRAProtein591 | -